XCC4129 regulon
Xanthomonas campestris pv. campestris str. ATCC 33913, RegPrecise 3

Biological process: Sugar utilization
Regulator family: LacI
Regulator locus tag: XCC4129
Regulog: XCC4129 - Xanthomonadales
Regulator type: Transcription factor
Regulation mode: repressor
Size: 4 genes in 1 operons
Method: comparative genomics reconstruction; positions are relative to the first gene's start codon

Regulated operons:
- XCC4129-ompA-omp-prnA. Site: TCATGTAAGCGCTTGCAGTT at -172 (score 6.5). Genes: XCC4129: Transcriptional regulator, LacI family; ompA (XCC4131): OmpA-related protein; omp (XCC4132): Putative carbohydrate outer membrane transporter, TonB-dependent; prnA (XCC4133): tryptophan halogenase.
